# acyl-CoA:1,2-diacyl-sn-glycerol O-acyltransferase
KEGG reaction R02251

Equation
Triacylglycerol + CoA <=> 1,2-Diacyl-sn-glycerol + Acyl-CoA

Compounds
* CoA (C00010, C21H36N7O16P3S)
* Acyl-CoA (C00040, C22H35N7O17P3SR)
* Triacylglycerol (C00422, C6H5O6R3)
* 1,2-Diacyl-sn-glycerol (C00641, C5H6O5R2)

Substrate-product pairs
* CoA / Acyl-CoA (RC00004)
* Triacylglycerol / 1,2-Diacyl-sn-glycerol (RC00041)

Pathways
* Glycerolipid metabolism (map00561)
* Metabolic pathways (map01100)
* Biosynthesis of secondary metabolites (map01110)

Modules
* Triacylglycerol biosynthesis (M00089)

Enzymes
* diacylglycerol O-acyltransferase (EC 2.3.1.20)

Orthologs
* wax synthase / diacylglycerol O-acyltransferase (tgs, wax-dgat, K00635)
* diacylglycerol O-acyltransferase 1 (DGAT1, K11155): human DGAT1; Arabidopsis TAG1
* diacylglycerol O-acyltransferase 2 (DGAT2, K11160): human DGAT2
* 2-acylglycerol O-acyltransferase 3 (MOGAT3, MGAT3, K14456): human MOGAT3
* diacylglycerol O-acyltransferase / trehalose O-mycolyltransferase / mycolyltransferase Ag85 (fbp, K18851)
* diacylglycerol O-acyltransferase 2, plant (DGAT2, K22848): Arabidopsis DGAT2
* diacylglycerol O-acyltransferase 3, plant (DGAT3, K22849): Arabidopsis DGAT3
* diacylglycerol/phytol O-acyltransferase (PES, K27538): Arabidopsis PES1, AT3G02030, AT3G26820, PES2, AT5G41120, AT5G41130
* diacylglycerol/phytol O-acyltransferase (K27539)

Cross-references
* RHEA: 10871
